Organism: Homo sapiens

Regulation collected from pathway and interaction resources:
FGF3 (Fibroblast growth factor 3) activates [this gene product] [SPIKE; PMID 12702667]
E2F4 (Transcription factor E2F4) regulates transcription of [this gene product] [HTRIdb; PMID 17531812]

Intercellular roles and location: intracellular

Target: FOXI1
Identifier: Q12951
Protein name: Forkhead box protein I1